arylsulfate:phenol sulfotransferase
KEGG reaction R02996

Equation
Aryl sulfate + Phenol <=> Phenol + Aryl sulfate

Compounds
- Aryl sulfate (C00850, C6H6O4S)
- Phenol (C15584, C6H6O)

Substrate-product pairs
- Aryl sulfate / Phenol (RC00128)

Enzymes
- aryl-sulfate sulfotransferase (EC 2.8.2.22)

Comment
- general reaction

Cross-references
- RHEA: 51075
